SBML model, repository sybila/biodivine-boolean-models: B bronchiseptica and T retortaeformis coinfection (part 2 of 2)

Publication: PMID 22253585

Co-infections alter the host immune response but how the systemic and local processes at the site of infection interact is still unclear. The majority of studies on co-infections concentrate on one of the infecting species, an immune function or group of cells and often focus on the initial phase of the infection. Here, we used a combination of experiments and mathematical modelling to investigate the network of immune responses against single and co-infections with the respiratory bacterium Bordetella bronchiseptica and the gastrointestinal helminth Trichostrongylus retortaeformis. Our goal was to identify representative mediators and functions that could capture the essence of the host immune response as a whole, and to assess how their relative contribution dynamically changed over time and between single and co-infected individuals. Network-based discrete dynamic models of single infections were built using current knowledge of bacterial and helminth immunology; the two single infection models were combined into a co-infection model that was then verified by our empirical findings. Simulations showed that a T helper cell mediated antibody and neutrophil response led to phagocytosis and clearance of B. bronchiseptica from the lungs. This was consistent in single and co-infection with no significant delay induced by the helminth. In contrast, T. retortaeformis intensity decreased faster when co-infected with the bacterium. Simulations suggested that the robust recruitment of neutrophils in the co-infection, added to the activation of IgG and eosinophil driven reduction of larvae, which also played an important role in single infection, contributed to this fast clearance. Perturbation analysis of the models, through the knockout of individual nodes (immune cells), identified the cells critical to parasite persistence and clearance both in single and co-infections. Our integrated approach captured the within-host immuno-dynamics of bacteria-helminth infection and identified key components that can be crucial for explaining individual variability between single and co-infections in natural populations.

- TrII [cytosol]: level 1 if S_23 = 1 and S_27 = 1 and S_19 = 1; otherwise 0
   inputs: DCII_Bacterium [cytosol] (activates), T0 [cytosol] (activates), TTSSII [cytosol] (activates)
   DCII_Bacterium in conjunction with T0 and TTSSII activate TrII [1].
- Th2II_Bacterium [cytosol]: level 1 if S_23 = 1 and S_27 = 1 and not (S_17 = 1); otherwise 0
   inputs: DCII_Bacterium [cytosol] (activates), T0 [cytosol] (activates), IL12II [cytosol] (inhibits)
   DCII_Bacterium positively regulates Th2II_Bacterium [1]. T0 positively regulates Th2II_Bacterium [1]. IL2II negatively regulates Th2II_Bacterium [1].
- DCI_Bacterium [cytosol]: level 1 if S_22 = 1 and S_5 = 1 or S_20 = 1 and S_5 = 1; otherwise 0
   inputs: IFNg_Bacterium [cytosol] (activates), PIC [cytosol] (activates), Bb [cytosol] (activates)
   Bb in conjunction with IFNg_Bacterium positively regulates DCI_Bacterium [1]. Bb in conjunction with PIC positively regulates DCI_Bacterium [1].
- IFNgII [cytosol]: level 1 if S_20 = 1 or S_50 = 1; otherwise 0
   inputs: IFNg_Bacterium [cytosol] (activates), IFNgI [cytosol] (activates)
   IFNgI positively regulates IFNgII [1]. IFNg_Bacterium positively regulates IFNgII [1].
- IgG_Bacterium [cytosol]: level 1 if S_14 = 1 or S_13 = 1; otherwise 0
   inputs: IgG_Bacterium [cytosol] (activates), BC_Bacterium [cytosol] (activates)
   BC_Bacterium and IgG_Bacterium independently positively regulate IgG_Bacterium [1].
- BC_Bacterium [cytosol]: level 1 if S_27 = 1 or S_14 = 1; otherwise 0
   inputs: T0 [cytosol] (activates), BC_Bacterium [cytosol] (activates)
   BC_Bacterium positively regulates itself [1]. T0 positively regulates BC_Bacterium [1].
- Th2I_TRetortaeformis [cytosol]: level 1 if S_1 = 1; otherwise 0
   inputs: Th2II_TRetortaeformis [cytosol] (activates)
   Th2II_TRetortaeformis positively regulates Th2I_TRetortaeformis [1]
- AD [cytosol]: level 1 if S_38 = 1 and (S_16 = 1 or S_45 = 1) and not (S_47 = 1 or S_29 = 1); otherwise 0
   inputs: AD [cytosol] (activates), MPI_Bacterium [cytosol] (inhibits), IS [extracellular] (activates), IgG [cytosol] (activates), NE_TRetortaeformis [cytosol] (inhibits)
   IS activates AD [1]. AD activates AD [1]. NE_TRetortaeformis negatively regulates AD [1]. MPI_Bacterium negatively regulates AD [1]. IgG negatively regulates AD [1].
- IL12II [cytosol]: level 1 if S_23 = 1 and S_27 = 1 and not (S_39 = 1) or S_8 = 1 and S_27 = 1 and not (S_39 = 1); otherwise 0
   inputs: T0 [cytosol] (activates), DCII_Bacterium [cytosol] (activates), DCII_TRetortaeformis [cytosol] (activates), IL4II [cytosol] (inhibits)
   DCII_TRatearformis in conjunction with T0 positively regulates IL12II [1]. DCII_Bacterium and T0 in conjunction positively regulate IL2II [1]. IL4II negatively regulates IL12II [1].
- DP [cytosol]: level 1 if S_21 = 1 and S_53 = 1; otherwise 0
   inputs: NE_Bacterium [cytosol] (activates), TTSSI [cytosol] (activates)
   NE_Bacterium positively regulates DP (DNE) [1]. TTSSI positively regulates DP (DNE) [1]
- TTSSII [cytosol]: level 1 if S_53 = 1; otherwise 0
   inputs: TTSSI [cytosol] (activates)
   TTSSI positively regulates TTSSII [1].
- IFNg_Bacterium [cytosol]: level 1 if S_41 = 1 and not (S_2 = 1 or S_37 = 1) or S_11 = 1 or S_29 = 1; otherwise 0
   inputs: IL4I [cytosol] (inhibits), DCI_Bacterium [cytosol] (activates), Th1I_Bacterium [cytosol] (activates), IL10I_Bacterium [cytosol] (inhibits), MPI_Bacterium [cytosol] (activates)
   MPI_Bacterium activates IFNg_Bacterium [1]. DCI_Bacterium activates IFNg_Bacterium [1]. Th1I_Bacterium positively regulates IFNg_Bacterium [1]. IL10I_Bacterium negatively regulates IFNg_Bacterium and is dominant over Th1I_Bacterium [1]. IL4I negatively regulates IFNg_Bacterium [1].
- NE_Bacterium [cytosol]: level 1 if S_22 = 1; otherwise 0
   inputs: PIC [cytosol] (activates)
   PIC activates NE_Bacterium [1].
- PIC [cytosol]: level 1 if S_49 = 1 and not (S_35 = 1 or S_4 = 1) or S_6 = 1 and not (S_35 = 1 or S_4 = 1) or S_16 = 1 and not (S_35 = 1 or S_4 = 1) or S_42 = 1 and not (S_35 = 1 or S_4 = 1); otherwise 0
   inputs: AD [cytosol] (activates), IL10I [cytosol] (inhibits), IgA_TRetortaeformis [cytosol] (inhibits), EC_Bacterium [cytosol] (activates), AP [cytosol] (activates), EC_TRetortaeformis [cytosol] (activates)
   EC_Bacterium positively regulates PIC [1]. EC_TRetortaeformis positively regulates PIC [1]. AD positively regulates PIC [1]. AP positively regulates PIC [1]. IL10I negatively regulates PIC [1]. IgA_TRetortaeformis negatively regulates PIC [1].
- DCII_Bacterium [cytosol]: level 1 if S_11 = 1; otherwise 0
   inputs: DCI_Bacterium [cytosol] (activates)
   DCI_Bacterium positively regulates DCII_Bacterium [1].
- Oag [cytosol]: level 1 if S_5 = 1; otherwise 0
   inputs: Bb [cytosol] (activates)
   Bb positively regulates Oag [1].
- IL5 [cytosol]: level 1 if S_1 = 1 or S_7 = 1; otherwise 0
   inputs: Th2II_TRetortaeformis [cytosol] (activates), EL2 [cytosol] (activates)
   EL2 activates IL5 [1]. Th2II_TRetortaeformis activates IL5 [1,2,3,4,5,6,7,8]
- TrI_Bacterium [cytosol]: level 1 if S_9 = 1; otherwise 0
   inputs: TrII [cytosol] (activates)
   TrII positively regulates TrI_Bacterium [1].
- T0 [cytosol]: level 1 if S_23 = 1 or S_8 = 1; otherwise 0
   inputs: DCII_Bacterium [cytosol] (activates), DCII_TRetortaeformis [cytosol] (activates)
   DCII_Bacterium positively regulates T0 [1]. DCII_TRatearformis positively regulates T0 [1].
- AgAb_Bacterium [cytosol]: level 1 if S_13 = 1 and S_5 = 1 or S_48 = 1 and S_5 = 1; otherwise 0
   inputs: IgG_Bacterium [cytosol] (activates), IgA_Bacterium [cytosol] (activates), Bb [cytosol] (activates)
   Bb in conjunction with either IgA_Bacterium or IgG_Bacterium positively regulates AgAb_Bacterium [1].
- MPI_Bacterium [cytosol]: level 1 if S_20 = 1 and S_5 = 1 or S_22 = 1 and S_5 = 1; otherwise 0
   inputs: IFNg_Bacterium [cytosol] (activates), PIC [cytosol] (activates), Bb [cytosol] (activates)
   Bb in conjunction with PIC positively regulates MPI_Bacterium [1]. Bb in combination with IFNgI_Bacterium activates MPI_Bacterium [1].
- Th1II_TRetortaeformis [cytosol]: level 1 if S_8 = 1 and S_17 = 1 and S_27 = 1 and S_8 = 1; otherwise 0
   inputs: T0 [cytosol] (activates), DCII_TRetortaeformis [cytosol] (activates), IL12II [cytosol] (activates)
   DCII_TRatearformis and IL12II and T0 in conjunction positively regulate Th1II_TRetortaeformis [1]
- Th1I_TRetortaeformis [cytosol]: level 1 if S_30 = 1; otherwise 0
   inputs: Th1II_TRetortaeformis [cytosol] (activates)
   Th1II_TRetortaeformis positively regulates Th1I_TRetortaeformis [1]
- DCI_TRetortaeformis [cytosol]: level 1 if S_22 = 1; otherwise 0
   inputs: PIC [cytosol] (activates)
   PIC positively regulates DCI_TRetortaeformis [1].
- IL13 [cytosol]: level 1 if S_46 = 1 and S_45 = 1 or S_34 = 1 or S_15 = 1 or S_7 = 1; otherwise 0
   inputs: Th2I_Bacterium [cytosol] (activates), Th2I_TRetortaeformis [cytosol] (activates), EL2 [cytosol] (activates), IS [extracellular] (activates), EL [cytosol] (activates)
   IS in conjunction with EL positively regulate IL13 [1]. EL2 activates IL13 [1]. Th2I_TRetoraeformis activates IL13 [1,2,3,4,5,6,7,8]. Th2I_Bacterium activates IL13 [1,2,3,4,5,6,7,8].
- Th2I_Bacterium [cytosol]: level 1 if S_10 = 1; otherwise 0
   inputs: Th2II_Bacterium [cytosol] (activates)
   Th2II_Bacterium positively regulates Th2I_Bacterium [1].
- IL10I [cytosol]: level 1 if S_37 = 1 or S_15 = 1; otherwise 0
   inputs: IL10I_Bacterium [cytosol] (activates), Th2I_TRetortaeformis [cytosol] (activates)
   Th2I_TRetortaeformis positively regulates Il10I [1]. IL10I_Bacterium positively regulates Il10I [1].
- Th1II_Bacterium [cytosol]: level 1 if S_23 = 1 and S_27 = 1 and S_17 = 1; otherwise 0
   inputs: DCII_Bacterium [cytosol] (activates), T0 [cytosol] (activates), IL12II [cytosol] (activates)
   DCII_Bacterium in conjunction with T0 and IL12II activate Th1II_Bacterium [1].
- IL10I_Bacterium [cytosol]: level 1 if S_29 = 1 or S_34 = 1 and S_53 = 1 or S_26 = 1; otherwise 0
   inputs: Th2I_Bacterium [cytosol] (activates), TrI_Bacterium [cytosol] (activates), MPI_Bacterium [cytosol] (activates), TTSSI [cytosol] (activates)
   MPI_Bacterium positively regulates IL10I_Bacterium [1]. TrI_Bacterium positively regulates IL10I_Bacterium [1]. Th2I_Bacterium and TTSSI act in conjunction to positively regulate IL10I_Bacterium [1].
- IgG [cytosol]: level 1 if S_3 = 1; otherwise 0
   inputs: BC_TRetortaeformis [cytosol] (activates)
   BC _TRetortaeformis positively regulates IgG [1].
- IL4II [cytosol]: level 1 if S_10 = 1 and not (S_50 = 1 or S_17 = 1) or S_7 = 1 or S_23 = 1 and S_27 = 1 and not (S_50 = 1 or S_17 = 1) or S_8 = 1 and S_27 = 1 and not (S_50 = 1 or S_17 = 1) or S_1 = 1 and not (S_50 = 1 or S_17 = 1); otherwise 0
   inputs: DCII_Bacterium [cytosol] (activates), T0 [cytosol] (activates), Th2II_Bacterium [cytosol] (activates), DCII_TRetortaeformis [cytosol] (activates), Th2II_TRetortaeformis [cytosol] (activates), EL2 [cytosol] (activates), IL12II [cytosol] (inhibits), IFNgI [cytosol] (inhibits)
   DCII_TRatearformis in conjunction with T0 positively regulate IL4II [1]. DCII_Bacterium in conjunction with T0 positively regulate IL4II [1]. Th2II_Bacterium activates IL4II [1]. Th2II_TRatearformis activates IL4II [1]. IL12II negatively regulates IL4II [1]. IFNgI inhibits IL4II [1]. EL2 negatively inhibits IL4II [1].
- Cb [cytosol]: level 1 if S_5 = 1 and not (S_24 = 1) or S_28 = 1 and S_13 = 1; otherwise 0
   inputs: Oag [cytosol] (inhibits), IgG_Bacterium [cytosol] (activates), AgAb_Bacterium [cytosol] (activates), Bb [cytosol] (activates)
   AgAb_Bacterium in conjunction with IgG_Bacterium positively regulates Cb [1]. Bb positively regulates Cb [1]. Oag negatively regulates Cb in the presence of Bb [1].
- Th1I_Bacterium [cytosol]: level 1 if S_36 = 1; otherwise 0
   inputs: Th1II_Bacterium [cytosol] (activates)
   Th1II_Bacterium positively regulates Th1I_Bacterium [1].
- EC_TRetortaeformis [cytosol]: level 1 if S_16 = 1 or S_45 = 1; otherwise 0
   inputs: AD [cytosol] (activates), IS [extracellular] (activates)
   IS activates EC_TRetortaeformis [1]. AD activates EC_TRetortaeformis [1].
- TEL [cytosol]: level 1 if S_46 = 1 or S_7 = 1; otherwise 0
   inputs: EL2 [cytosol] (activates), EL [cytosol] (activates)
   EL positively regulates TEL [1]. EL2 positively regulates TEL [1].
- TNE [cytosol]: level 1 if S_21 = 1 or S_47 = 1; otherwise 0
   inputs: NE_Bacterium [cytosol] (activates), NE_TRetortaeformis [cytosol] (activates)
   NE_Bacterium positively regulates TNE [1]. NE_TRetortaeformis positively regulates TNE [1].
- EL [cytosol]: level 1 if S_45 = 1 and not (S_7 = 1); otherwise 0
   inputs: EL2 [cytosol] (inhibits), IS [extracellular] (activates)
   IS activates EL [1,2]. EL2 negatively regulates EL [1].
- NE_TRetortaeformis [cytosol]: level 1 if S_22 = 1 and S_16 = 1 or S_50 = 1 and not (S_2 = 1 or S_35 = 1); otherwise 0
   inputs: AD [cytosol] (activates), IL4I [cytosol] (inhibits), IL10I [cytosol] (inhibits), IFNgI [cytosol] (activates), PIC [cytosol] (activates)
   PIC and AD in conjunction positively regulate NE_TRetortaeformis [1]. IFNgl positively regulates NE_TRetortaeformis [1]. IL4I and IL10l both independently negatively regulate NE_TRetortaeformis [1].
- IgA_Bacterium [cytosol]: level 1 if S_14 = 1 and S_5 = 1 or S_48 = 1 and S_5 = 1; otherwise 0
   inputs: BC_Bacterium [cytosol] (activates), IgA_Bacterium [cytosol] (activates), Bb [cytosol] (activates)
   Bb in conjunction with either BC_Bacterium or IgA_Bacterium itself positively regulates IgA_Bacterium [1,2,3,4]
- AP [cytosol]: level 1 if S_13 = 1 and S_5 = 1 and S_41 = 1 and S_29 = 1 and S_40 = 1 or S_28 = 1 and S_41 = 1 and S_29 = 1 and S_5 = 1; otherwise 0
   inputs: Cb [cytosol] (activates), Th1I_Bacterium [cytosol] (activates), IgG_Bacterium [cytosol] (activates), AgAb_Bacterium [cytosol] (activates), MPI_Bacterium [cytosol] (activates), Bb [cytosol] (activates)
   Bb, MPI_Bacterium, Th1I_Bacterium in conjunction with Cb and IgG_Bacterium positively regulate AP [1]. Bb, MPI_Bacterium, Th1I_Bacterium in conjunction with AgAb_Bacterium positively regulate AP [1].
- IFNgI [cytosol]: level 1 if S_20 = 1 or S_31 = 1 or S_32 = 1; otherwise 0
   inputs: Th1I_TRetortaeformis [cytosol] (activates), IFNg_Bacterium [cytosol] (activates), DCI_TRetortaeformis [cytosol] (activates)
   DCI_TRetortaeformis positively regulates IFNgI [1]. Th1I_TRetortaeformis positively regulates IFNgI [1]. IFNg_Bacterium positively regulates IFNgI [1].
- PH [cytosol]: level 1 if S_49 = 1 and S_5 = 1; otherwise 0
   inputs: AP [cytosol] (activates), Bb [cytosol] (activates)
   AP in conjunction with Bb activates PH [1].
- IgE [cytosol]: level 1 if S_33 = 1 and S_3 = 1 or S_39 = 1 and S_3 = 1; otherwise 0
   inputs: IL13 [cytosol] (activates), BC_TRetortaeformis [cytosol] (activates), IL4II [cytosol] (activates)
   BC in conjunction with IL13 positively regulate IgE [1]. BC in conjunction with IL4II positively regulate IgE [1].
- TTSSI [cytosol]: level 1 if S_5 = 1 and not (S_48 = 1 or S_13 = 1); otherwise 0
   inputs: IgG_Bacterium [cytosol] (inhibits), IgA_Bacterium [cytosol] (inhibits), Bb [cytosol] (activates)
   Bb activates TTSSI [1]. IgG_Bacterium inhibits TTSSI [1]. IgA_Bacterium inhibits TTSSI [1].